Model correction examples
Iterative reconstruction of a global metabolic model of Acinetobacter baylyi ADP1 using high-throughput growth phenotype and gene essentiality data. Maxime Durot, et al. BMC Syst Biol. 2008;2:85-85. PMC2606687, F8

Model correction examples. Examples of model corrections performed between iAbaylyiv2 (left) and iAbaylyiv3 (right) models. Metabolites are depicted by blue circles and triangles, triangles indicating essential biomass precursors. Reactions are represented by arrows colored in red if they are predicted essential and in green if they are predicted dispensable. Gene names are indicated next to reaction arrows; they are written in red if they are experimentally essential and in green if they are dispensable. Genes with inconsistent predictions are written in bold italic. Dashed boxes indicate components that have been modified. Further evidence for model corrections are shown in main text and Additional file . (A) First steps of histidine biosynthesis. Unpredicted essentiality of ACIAD2907 encoding for ribose-phosphate diphosphokinase activity was corrected by removing the alternate gene ACIAD0964 from the reaction GPR. Unpredicted essentialities of ACIAD0661 and ACIAD1257, catalyzing the ATP phosphoribosyltransferase reaction, were corrected by assigning them as complex subunits instead of isozymes in the reaction GPR. (B) Isoprenoids biosynthesis. Unpredicted dispensability of ACIAD2968, catalyzing farnesyl-diphosphate and geranyl-diphosphate synthases activities, was corrected by adding ACIAD1374 (undecaprenyl-diphosphate synthase) and ACIAD2940 (octaprenyl-diphosphate synthase) as isozymes. Unpredicted essentiality of ACIAD1374 was resolved by adding undecaprenyl-PP to the set of essential biomass precursors. (C) Synthesis of charged glutamine-tRNA(gln) and asparagine-tRNA(asn). Unpredicted essentiality of ACIAD1920, encoding for glutaminyl-tRNA synthetase activity, was corrected by removing from the model the alternate pathway using aspartyl/glutamyl-tRNA amidotransferase enzyme (ACIAD0822-0824). (D) Biosynthesis of polysaccharides. Unpredicted dispensabilities of all genes involved in GDP-mannose, UDP-glucose, and dTDP-rhamnose synthesis were corrected by removing these three metabolites from the list of essential biomass precursors.
